EC 3.5.4.16: GTP cyclohydrolase I (BRENDA) (part 1 of 5)
Reaction: GTP + H2O = formate + 7,8-dihydroneopterin 3'-triphosphate
Class: Hydrolases > Acting on carbon-nitrogen bonds, other than peptide bonds > In cyclic amidines
Synonyms: hydrolase, guanosine triphosphate cyclo-, GTP cyclohydrolase, guanosine triphosphate cyclohydrolase, guanosine triphosphate 8-deformylase, dihydroneopterin triphosphate synthase, GTP 8-formylhydrolase, Punch protein, GTP-CH-I, GTPCHI, GCH, GTP CHase I, GCHI, GTP cyclohydrolase I, GCH1, GTPCH, guanosine triphosphate cyclohydrolase I, GTPCH I, GTPCH1, GTP-CH1, GTP-CH, MptA, guanosine 5'-triphosphate-cyclohydrolase I, GTP-cyclohydrolase I, GTP cyclohydrolase 1, GCYH-IA, GTP-cyclohydrolase 1, GTP cyclohydrolase-1, GCH-1, guanosine triphosphate cyclohydrolase 1, GTP cyclohydrolase IB, GCYH-IB, GTP cyclohydrolase IA, guanosine-5'-triphosphate cyclohydrolase 1, Punch, GTPCH-1, folE, FelE
BRENDA pathways: 6-hydroxymethyl-dihydropterin diphosphate biosynthesis; tetrahydrofolate metabolism
MetaCyc pathways: 6-hydroxymethyl-dihydropterin diphosphate biosynthesis I; 6-hydroxymethyl-dihydropterin diphosphate biosynthesis II (Methanocaldococcus); 6-hydroxymethyl-dihydropterin diphosphate biosynthesis IV (Plasmodium); 6-hydroxymethyl-dihydropterin diphosphate biosynthesis V (Pyrococcus); drosopterin and aurodrosopterin biosynthesis; erythro-tetrahydrobiopterin biosynthesis I; preQ0 biosynthesis; tetrahydromonapterin biosynthesis; threo-tetrahydrobiopterin biosynthesis
KEGG pathways: Folate biosynthesis

Protein:
- Homo sapiens, Escherichia coli, Rattus norvegicus, Drosophila melanogaster, Comamonas sp., Geobacillus stearothermophilus, Lactiplantibacillus plantarum, Mammalia, Serratia indica, Gallus gallus, Mus musculus, Streptomyces tubercidicus, Bacillus subtilis, Sus scrofa, Methanocaldococcus jannaschii, Methanocaldococcus jannaschii MJ0775, Mus musculus C57BL/6, Bos taurus, Haloferax volcanii, Ovis aries, Mus musculus C57BL6, Rattus norvegicus Sprague Dawley [Schoedon 1987, Ferre 1986, Sawada 1986, Blau 1986, Weisberg 1986, Blau 1985, Blau 1984, Ferre 1984, Suzuki 1979, Yim 1976, Kobashi 1976, Cone 1974, Burg 1968, Xie 1998, Yoneyama 1997, Milstien 1996, Cha 1991, Sakamoto 1996, Yoo 1998, Suzuki 1999, Schmid 1992, De Saizieu 1995, Hattori 1993, Schoedon 1992, Bracher 2001]
- further papers [Suzuki 2004, Lee 2002, Maita 2004, Bader 2001, Schramek 2002, Auerbach 2000, Maita 2002, Yoneyama 2001, Christensen 2005, Kolinsky 2004, Serova 2006, Nandi 2006, Gibson 2004, Grochowski 2007, Eells 2006, Liao 2007, Funderburk 2006, Lopez-Laso 2007, Wang 2008a, Chiou 2008, Du 2008, Wenzel 2008, Souza 2008, Wang 2008b, Peterson 2009]
- further papers [Phillips 2008, Bowling 2008, Tatham 2009, Chavan 2009, Chiarini 2009, Nandi 2008, Tie 2009, Kumar 2009, Du 2009a, Du 2009b, Hu 2011, Sankaran 2009, Ionova 2010, Li 2010, Higgins 2011, Du 2012]
- IMR-32 neuroblastoma cells; Homo sapiens [Hatakeyama 1992]
- PC-12 pheochromocytoma cells; Rattus norvegicus [Hatakeyama 1992]
- alpha1, alpha and beta; Lactiplantibacillus plantarum [Blau 1984]
- lambs; Ovis aries [Sun 2011]
- male sprague-dawley rats; Rattus norvegicus [Hung 2004]
- multiple forms, D-I, D-II; Serratia indica [Kohashi 1980]
- spinach; Spinacia oleracea [Sohta 1997]
- swallowtail butterfly; Papilio xuthus [Futahashi 2006]
- folE (P0A6T5); Escherichia coli [Rebelo 2003]
- folE (Q5SH52); Thermus thermophilus, Thermus thermophilus HB8 / ATCC 27634 / DSM 579 [Tanaka 2005]
- folE (Q8Y5X1); Listeria monocytogenes serotype 1/2a, Listeria monocytogenes serotype 1/2a ATCC BAA-679 [Schuessler 2019]
- folE2 (Q5F9K6); Neisseria gonorrhoeae, Neisseria gonorrhoeae ATCC 700825 [Sankaran 2009, Paranagama 2017]
- gch (Q8GLS8); Nocardia iowensis, Nocardia iowensis NRRL 5646 [He 2004]
- Gch1 (P22288); Rattus norvegicus [Seujange 2008]
- GCH1 (P30793); Homo sapiens [Auerbach 2000, Zhang 2007, Wolkow 2014]
- Gch1 (Q05915); Mus musculus [Wu 2016, Liu 2017]
- Gch1 (Q05915) (precursor); Mus musculus [Diaz de la Garza 2004]
- Gch1 (Q05915) (precursor; C3H/HeN and C3H/HeJ mice); Mus musculus [Fujiwara 2004]
- GCH1 (Q8S3C2); Arabidopsis thaliana [Basset 2002]
- GCH1 (Q8VYU3); Solanum lycopersicum [Basset 2002]
- gtpcycI (O97071); Plasmodium falciparum [Kuempornsin 2014]
- Pu-RB (D8FT24), Pu-RC (E4NKN2), Pu (P48596) (Pu-RB (D8FT24): isozyme Pu-RB; GTP cyclohydrolase isoform Pu-RB; Pu-RC (E4NKN2): isozyme Pu-RC; GTP cyclohydrolase isoform Pu-RC; Pu (P48596): isozyme Pu-RA; GTP cyclohydrolase isoform Pu-RA); Drosophila melanogaster [Ferdousy 2011]

Reaction and mechanism:
- GTP + H2O = formate + 7,8-dihydroneopterin 3'-triphosphate (The reaction involves hydrolysis of two C-N bonds and isomerization of the pentose unit, the recyclization may be non-enzymic, reaction mechanism); Homo sapiens [Auerbach 2000]
- GTP + H2O = formate + 7,8-dihydroneopterin 3'-triphosphate (allosteric regulation mechanism, active site structure); Rattus norvegicus [Maita 2004]
- GTP + H2O = formate + 7,8-dihydroneopterin 3'-triphosphate (enzyme contains to thiol groups per active site, reaction mechanism); Escherichia coli [Auerbach 2000]
- GTP + H2O = formate + 7,8-dihydroneopterin 3'-triphosphate (reaction and regulation mechanism, enzyme forms a stimulatory complex with the GTP cyclohydrolase I feedback regulatory protein, i.e. GFRP); Rattus norvegicus [Maita 2002]
- GTP + H2O = formate + 7,8-dihydroneopterin 3'-triphosphate (reaction mechanism involving reaction intermediates); Escherichia coli [Schramek 2002]
- GTP + H2O = formate + 7,8-dihydroneopterin 3'-triphosphate (reaction mechanism, active site structure, GTP binding strcuture); Escherichia coli [Rebelo 2003]
- GTP + H2O = formate + 7,8-dihydroneopterin 3'-triphosphate (reaction mechanism, six consecutive unimolecular reaction steps, the first of which being reversible); Escherichia coli [Bracher 2001]
- GTP + H2O = formate + 7,8-dihydroneopterin 3'-triphosphate (substrate binding and reaction mechanism, transition state structure, modelling, overview); Thermus thermophilus [Tanaka 2005]

Natural substrates and products:
- GCH1 interacts with GCH1 interacts with GTP cyclohydrolase I feedback regulatory protein, GFRP, and very long-chain specific acyl-CoA dehydrogenase in the liver, tubulin beta-2A chain in the liver and brain, DnaJ homolog subfamily A member 1 and fatty aldehyde dehydrogenase in the liver, heart and kidney and eukaryotic translation initiation factor 3 subunit I in all organs tested, overview. GCH1 associates with mitochondrial proteins and interacts with VLCAD, a mitochondrial protein; Rattus norvegicus, Rattus norvegicus Sprague Dawley [Du 2012]
- GCYH-I is not only the first enzyme of the tetrahydrofolate and tetrahydropterin pathways, but also the first enzyme of queuosine and archaeosine biosynthesis; Escherichia coli, Haloferax volcanii [Phillips 2008]
- GTP cyclohydrolase I stimulates tyrosine hydroxylase activity by increasing the maximal velocity of the enzyme and fails to block the feedback inhibition of tyrosine hydroxylase by dopamine; Drosophila melanogaster [Bowling 2008]
- GTPCH I is the rate-limiting enzyme for de novo tetrahydrobiopterin synthesis; Homo sapiens [Du 2008]
- GTPCH1 via tetrahydrobiopterin maintains normal blood pressure and endothelial function in vivo by preserving nitric oxide synthesis by endothelial NO synthase; Mus musculus, Bos taurus [Wang 2008b]
- catalyzes the first step in the biosynthesis of methanopterin; Methanocaldococcus jannaschii, Methanocaldococcus jannaschii MJ0775 [Grochowski 2007]
- enzyme deficiency causes hyperphenylalaninemia with severe neurological disorders, the 3,4-dihydroxyphenylalanine, i.e. DOPA, responsive form of dystonia, and endothelial dysfunction, all by (6R)-L-erythro-5,6,7,8-tetrahydrobiopterin depletion, the GTP cyclohydrolase I feedback regulatory protein GFRP binds to the enzyme and mediates the regulation of the enzyme by L-phenylalanine and (6R)-L-erythro-5,6,7,8-tetrahydrobiopterin; Rattus norvegicus [Maita 2004]
- isozyme GTPCHIa activity is involved in formation of the black markings on the larva during fourth ecdysis, pigmentation pathway overview; Papilio xuthus [Futahashi 2006]
- tetrahydrobiopterin production by GTPCH I occurs in close proximity to endothelial nitric oxide synthase; Mus musculus [Peterson 2009]
- tetrahydrobiopterin, the cofactor required for hydroxylation of aromatic amino acids, regulates its own synthesis through feedback inhibition of the enzyme mediated by the regulatory subunit called GTP cyclohydrolase I feedback regulatory protein, i.e. GFRP; Rattus norvegicus [Bader 2001]
- GTP + H2O -> dihydroneopterin triphosphate + formate; Rattus norvegicus [Bader 2001]
- GTP + H2O -> dihydroneopterin triphosphate + formate (first step in the biosynthesis of pteridine coenzymes, such as folic acid and tetrahydrobiopterin); Escherichia coli [Lee 2002]
- GTP + H2O -> formate + 2-amino-4-hydroxy-6-(erythro-1,2,3-trihydroxypropyl)-dihydropteridine triphosphate; Escherichia coli, Thermus thermophilus, Thermus thermophilus HB8 / ATCC 27634 / DSM 579 [Rebelo 2003, Tanaka 2005]
- GTP + H2O -> formate + 2-amino-4-hydroxy-6-(erythro-1,2,3-trihydroxypropyl)-dihydropteridine triphosphate (estrogens play a regulatory role on the enzyme expression, the enzyme is involved in estrogen receptor interaction with cyclic AMP, role of receptor subtypes, overview); Rattus norvegicus [Serova 2006]
- GTP + H2O -> formate + 2-amino-4-hydroxy-6-(erythro-1,2,3-trihydroxypropyl)-dihydropteridine triphosphate (first committed step in the biosynthesis of tetrahydrofolate and tetrahydrobiopterin); Nocardia iowensis, Nocardia iowensis NRRL 5646 [He 2004]
- GTP + H2O -> formate + 2-amino-4-hydroxy-6-(erythro-1,2,3-trihydroxypropyl)-dihydropteridine triphosphate (first step in the biosynthesis pathway leading to dihydrofolate and tetrahydrobiopterin); Escherichia coli [Gibson 2004]
- GTP + H2O -> formate + 2-amino-4-hydroxy-6-(erythro-1,2,3-trihydroxypropyl)-dihydropteridine triphosphate (rate-limiting enzyme in the biosynthesis of tetrahydrobiopterin, important in the regulation of monoamine neurotransmitters such a s dopamine, norepinephrine, and serotonin); Homo sapiens [Suzuki 2004]
- GTP + H2O -> formate + 2-amino-4-hydroxy-6-(erythro-1,2,3-trihydroxypropyl)-dihydropteridine triphosphate (rate-limiting step in the biosynthesis of tetrahydrobiopterin, a key factor necessary for nitric oxide synthase, and for the hydrolxylases that are involved in the production of catecholamines and serotonin); Rattus norvegicus [Maita 2004]
- GTP + H2O -> formate + 2-amino-4-hydroxy-6-(erythro-1,2,3-trihydroxypropyl)-dihydropteridine triphosphate (the enzyme controls the biosynthesis pathway of tetrahydrobiopterin, which is a necessary cofactor for inducible nitric oxide synthase); Rattus norvegicus [Hung 2004]
- GTP + H2O -> formate + 2-amino-4-hydroxy-6-(erythro-1,2,3-trihydroxypropyl)-dihydropteridine triphosphate (the enzyme is feedback regulated by the GTPCH feedback regulatory protein GFRP, overview); Rattus norvegicus [Kolinsky 2004]
- GTP + H2O -> formate + 2-amino-4-hydroxy-6-(erythro-1,2,3-trihydroxypropyl)-dihydropteridine triphosphate (the enzyme is rate limiting in the tetrahydrobiopterin biosynthesis in adipose tissue, overview); Mus musculus [Fujiwara 2004]
- GTP + H2O -> formate + 2-amino-4-hydroxy-6-(erythro-1,2,3-trihydroxypropyl)-dihydropteridine triphosphate (the enzyme mediates the first and committing step of the pterin branch of the folate-synthesis pathway); Solanum lycopersicum, Arabidopsis thaliana [Basset 2002]
- GTP + H2O -> formate + 2-amino-4-hydroxy-6-(erythro-1,2,3-trihydroxypropyl)-dihydropteridine triphosphate (the enzyme mediates the first and committing step pf the pterin branch of the folate-synthesis pathway); Arabidopsis thaliana [Basset 2002]
- GTP + H2O -> formate + 2-amino-4-hydroxy-6-(erythro-1,2,3-trihydroxypropyl)-dihydropteridine triphosphate (the enzyme produces the cofactor tetrahydrobiopterin essential for activities of tyrosine hydroxylase and DOPA decarboxylase); Papilio xuthus [Futahashi 2006]
- GTP + H2O -> formate + 2-amino-4-hydroxy-6-(erythro-1,2,3-trihydroxypropyl)-dihydropteridine triphosphate (the enzyme synthesizes the cofactor for the reaction of the phenylalanine hydroxylase); Mus musculus [Christensen 2005]
- GTP + H2O -> formate + 2-amino-4-hydroxy-6-(erythro-1,2,3-trihydroxypropyl)dihydropteridine triphosphate (first step in biosynthesis of tetrahydrobiopterin, BH4); Homo sapiens [Schoedon 1987]
- GTP + H2O -> formate + 2-amino-4-hydroxy-6-(erythro-1,2,3-trihydroxypropyl)dihydropteridine triphosphate (first step in pathway of pterins); Escherichia coli, Mammalia, Lactiplantibacillus plantarum, Rattus norvegicus, Geobacillus stearothermophilus, Serratia indica, Comamonas sp. [Ferre 1986, Blau 1985, Blau 1984, Yim 1976, Kohashi 1980]
- GTP + H2O -> formate + 7,8-dihydroneopterin 3'-triphosphate; Plasmodium falciparum, Homo sapiens, Listeria monocytogenes serotype 1/2a, Listeria monocytogenes serotype 1/2a ATCC BAA-679, Neisseria gonorrhoeae, Neisseria gonorrhoeae ATCC 700825 [Kuempornsin 2014, Wolkow 2014, Schuessler 2019, Paranagama 2017]
- GTP + H2O -> formate + D-erythro-dihydroneopterin triphosphate (first commited step in the biosynthesis of tetrahydrofolate and tetrahydrobiopterin); Escherichia coli [Schramek 2002]
- GTP + H2O -> formate + D-erythro-dihydroneopterin triphosphate (first step of the biosynthesis of (6R)-L-erythro-5,6,7,8-tetrahydrobiopterin, i.e. BH4); Rattus norvegicus [Yoneyama 2001]

References:
[Schoedon 1987] Schoedon, G.; Curtis, H.C.; Niederwieser, A. Localization of GTP cyclohydrolase I in human peripheral blood smears using a specific monoclonal antibody and an immune-alkaline phosphatase labeling technique (1987), Biochem. Biophys. Res. Commun., 148, 1232-1236.
[Ferre 1986] Ferre, J.; Yim, J.J.; Jacobson, K.B. Purification of guanosine triphosphate cyclohydrolase I from Escherichia coli. The use of competitive inhibitors versus substrate as ligands in affinity chromatography (1986), J. Chromatogr., 357, 283-292.
[Sawada 1986] Sawada, M.; Horikoshi, T.; Masada, M.; Akino, M.; Sugimoto, T.M.; Matsuura, S.; Nagatsu, T. A sensitive assay of GTP cyclohydrolase I activity in rat and human tissues using radioimmunoassay of neopterin (1986), Anal. Biochem., 154, 361-366.
[Blau 1986] Blau, N.; Niederwieser, A. The application of 8-aminoguanosine triphosphate, a new inhibitor of GTP cyclohydrolase I, to the purification of the enzyme from human liver (1986), Biochim. Biophys. Acta, 880, 26-31.
[Weisberg 1986] Weisberg, E.P.; O'Donnell, J.M. Purification and characterization of GTP cyclohydrolase I from Drosophila melanogaster (1986), J. Biol. Chem., 261, 1453-1458.
[Blau 1985] Blau, N.; Niederwieser, A. GTP-cyclohydrolases: a review (1985), J. Clin. Chem. Clin. Biochem., 23, 169-176.
[Blau 1984] Blau, N.; Niederwieser, A. GTP-cyclohydrolases: mini-review (1984), Biochem. Clin. Aspects Pteridines, 3, 77-92.
[Ferre 1984] Ferre, J.; Jacobson, K.B. Formation of beta,gamma-methylene-7,8-dihydroneopterin 3-triphosphate from beta,gamma-methyleneguanosine 5-triphosphate by GTP cyclohydrolase I of Escherichia coli (1984), Arch. Biochem. Biophys., 233, 475-480.
[Suzuki 1979] Suzuki, Y.; Yasui, T.; Abe, S. Occurrence of GTP cyclohydrolase I in Bacillus stearothermophilus (1979), J. Biochem., 86, 1679-1685.
[Yim 1976] Yim, J.J.; Brown, G.M. Characteristics of guanosine triphosphate cyclohydrolase I purified from Escherichia coli (1976), J. Biol. Chem., 251, 5087-5094.
[Kohashi 1980] Kohashi, M.; Itadani, T.; Iwai, K. Purification and characterization of guanosine triphosphate cyclohydrolase from Serratia indica (1980), Agric. Biol. Chem., 44, 271-278.
[Kobashi 1976] Kobashi, M.; Hariu, H.; Iwai, K. Some properties of GTP cyclohydrolase from Serratia indica and the pterin product by its enzymatic reaction (1976), Agric. Biol. Chem., 40, 1597-1603.
[Cone 1974] Cone, J.E.; Plowman, J.; Guroff, G. Purification and properties of guanosine triphosphate cyclohydrolase and a stimulating protein from Comamonas sp. (ATCC 11299a) (1974), J. Biol. Chem., 249, 5551-5558.
[Burg 1968] Burg, A.W.; Brown, G.M. The biosynthesis of folic acid. 8. Purification and properties of the enzyme that catalyzes the production of formate from carbon atom 8 of guanosine triphosphate (1968), J. Biol. Chem., 243, 2349-2358.
[Sohta 1997] Sohta, Y.; Ohta, T.; Masada, M. Purification and some properties of GTP cyclohydrolase I from spinach leaves (1997), Biosci. Biotechnol. Biochem., 61, 1081-1085.
[Hatakeyama 1992] Hatakeyama, K.; Harada, T.; Kagamiyama, H. IMP dehydrogenase inhibitors reduce intracellular tetrahydrobiopterin levels through reduction of intracellular GTP levels (1992), J. Biol. Chem., 267, 20734-20739.
[Xie 1998] Xie, L.; Smith, J.A.; Gross, S.S. GTP cyclohydrolase I inhibition by the prototypic inhibitor 2,4-diamino-6-hydroxypyrimidine (1998), J. Biol. Chem., 273, 21091-21098.
[Yoneyama 1997] Yoneyama, T.; Brewers, J.M.; Hatakeyama, K. GTP cyclohydrolase I feedback regulatory protein is a pentamer of identical subunits (1997), J. Biol. Chem., 272, 9690-9696.
[Milstien 1996] Milstien, S.; Jaffe, H.; Kowlessu, D.; Bonner, T.I. Purification and cloning of the GTP cyclohydrolase I feedback regulatory protein, GFRP (1996), J. Biol. Chem., 271, 19743-19751.
[Cha 1991] Cha, K.W.; Jacobson, K.B.; Yim, J.J. Isolation and characterization of GTP cyclohydrolase I from mouse liver. Comparison of normal and the hph-1 mutant (1991), J. Biol. Chem., 266, 12294-12300.
[Sakamoto 1996] Sakamoto, H.; Fujita, K.; Idegame, M.; Teradaira, R.; Kuzuya, H. Different complex forms of human liver GTP cyclohydrolase I (1996), Biogenic Amines, 12, 55-67.
[Yoo 1998] Yoo, J.C.; Han, J.M.; Ko, O.H.; Bang, H.J. Purification and characterization of GTP cyclohydrolase I from Streptomyces tubercidicus, a producer of tubercidin (1998), Arch. Pharm. Res., 21, 692-697.
[Suzuki 1999] Suzuki, T.; Ohye, T.; Inagaki, H.; Nagatsu, T.; Ichinose, H. Characterization of wild-type and mutants of recombinant human GTP-cyclohydrolase I: Relationship to etiology of dopa-responsive dystonia (1999), J. Neurochem., 73, 2510-2516.
[Schmid 1992] Schmid, C.; Ladenstein, R.; Luecke, H.; Huber, R.; Bacher, A. Crystallization and preliminary crystallographic characterization of GTP cyclohydrolase I from Escherichia coli (1992), J. Mol. Biol., 226, 1279-1281.
[De Saizieu 1995] De Saizieu, A.; Vankan, P.; van Loon, A.P.G.M. Enzymic characterization of Bacillus subtilis GTP cyclohydrolase I. Evidence for a chemical dephosphorylation of dihydroneopterin triphosphate (1995), Biochem. J., 306, 371-377.
[Hattori 1993] Hattori, Y.; Gross, S.S. GTP cyclohydrolase I mRNA is induced by LPS in vascular smooth muscle: Characterization, sequence and relationship to nitric oxide synthase (1993), Biochem. Biophys. Res. Commun., 195, 435-441.
[Schoedon 1992] Schoedon, G.; Redweik, U.; Frank, G.; Cotton, R.G.H.; Blau, N. Allosteric characteristics of GTP cyclohydrolase I from Escherichia coli (1992), Eur. J. Biochem., 210, 561-568.
[Bracher 2001] Bracher, A.; Schramek, N.; Bacher, A. Biosynthesis of pteridines. Stopped-flow kinetic analysis of GTP cyclohydrolase I (2001), Biochemistry, 40, 7896-7902.
[Suzuki 2004] Suzuki, T.; Kurita, H.; Ichinose, H. GTP cyclohydrolase I utilizes metal-free GTP as its substrate (2004), Eur. J. Biochem., 271, 349-355.
[Lee 2002] Lee, S.; Ahn, C.; Park, E.; Hwang, D.S.; Yim, J. Biochemical characterization of oligomerization of Escherichia coli GTP cyclohydrolase I (2002), J. Biochem. Mol. Biol., 35, 255-261.
[Maita 2004] Maita, N.; Hatakeyama, K.; Okada, K.; Hakoshima, T. Structural basis of biopterin-induced inhibition of GTP cyclohydrolase I by GFRP, its feedback regulatory proteins (2004), J. Biol. Chem., 279, 51534-51540.
[Bader 2001] Bader, G.; Schiffmann, S.; Herrmann, A.; Fischer, M.; Gutlich, M.; Auerbach, G.; Ploom, T.; Bacher, A.; Huber, R.; Lemm, T. Crystal structure of rat GTP cyclohydrolase I feedback regulatory protein, GFRP (2001), J. Mol. Biol., 312, 1051-1057.
[Schramek 2002] Schramek, N.; Bracher, A.; Fischer, M.; Auerbach, G.; Nar, H.; Huber, R.; Bacher, A. Reaction mechanism of GTP cyclohydrolase I: single turnover experiments using a kinetically competent reaction intermediate (2002), J. Mol. Biol., 316, 829-837.
[Rebelo 2003] Rebelo, J.; Auerbach, G.; Bader, G.; Bracher, A.; Nar, H.; Hosl, C.; Schramek, N.; Kaiser, J.; Bacher, A.; Huber, R.; Fischer, M. Biosynthesis of pteridines. Reaction mechanism of GTP cyclohydrolase I (2003), J. Mol. Biol., 326, 503-516.
[Auerbach 2000] Auerbach, G.; Herrmann, A.; Bracher, A.; Bader, G.; Gutlich, M.; Fischer, M.; Neukamm, M.; Garrido-Franco, M.; Richardson, J.; Nar, H.; Huber, R.; Bacher, A. Zinc plays a key role in human and bacterial GTP cyclohydrolase I (2000), Proc. Natl. Acad. Sci. USA, 97, 13567-13572.
[Maita 2002] Maita, N.; Okada, K.; Hatakeyama, K.; Hakoshima, T. Crystal structure of the stimulatory complex of GTP cyclohydrolase I and its feedback regulatory protein GFRP (2002), Proc. Natl. Acad. Sci. USA, 99, 1212-1217.
[He 2004] He, A.; Simpson, D.R.; Daniels, L.; Rosazza, J.P. Cloning, expression, purification, and characterization of Nocardia sp. GTP cyclohydrolase I (2004), Protein Expr. Purif., 35, 171-180.
[Yoneyama 2001] Yoneyama, T.; Hatakeyama, K. Ligand binding to the inhibitory and stimulatory GTP cyclohydrolase I/GTP cyclohydrolase I feedback regulatory protein complexes (2001), Protein Sci., 10, 871-878.
[Basset 2002] Basset, G.; Quinlivan, E.P.; Ziemak, M.J.; Diaz de la garza, R.; Fischer, M.; Schiffmann, S.; Bacher, A.; Gregory II, J.F.; Hanson, A.D. Folate synthesis in plants: the first step of the pterin branch is mediated by a unique bimodular GTP cyclohydrolase I (2002), Proc. Natl. Acad. Sci. USA, 99, 12489-12494.
[Hung 2004] Hung, Y.C.; Tsai, P.S.; Huang, C.J.; Yang, S.; Skimming, J.W.; Hsieh, M.C. Change in expression of the guanosine triphosphate cyclohydrolase I in LPS-stimulated rats is tissue specific (2004), Acta Anaesthesiol. Taiwan., 42, 23-31.
[Fujiwara 2004] Fujiwara, K.; Mori, K.; Kaneko, Y.S.; Nakashima, A.; Nagasaka, A.; Itoh, M.; Ota, A. Tetrahydrobiopterin biosynthesis in white and brown adipose tissues is enhanced following intraperitoneal administration of bacterial lipopolysaccharide (2004), Biochim. Biophys. Acta, 1670, 181-198.
[Christensen 2005] Christensen, R.; Alhonen, L.; Wahlfors, J.; Jakobsen, M.; Jensen, T.G. Characterization of transgenic mice with the expression of phenylalanine hydroxylase and GTP cyclohydrolase I in the skin (2005), Exp. Dermatol., 14, 535-542.
[Futahashi 2006] Futahashi, R.; Fujiwara, H. Expression of one isoform of GTP cyclohydrolase I coincides with the larval black markings of the swallowtail butterfly, Papilio xuthus (2006), Insect Biochem. Mol. Biol., 36, 63-70.
[Tanaka 2005] Tanaka, Y.; Nakagawa, N.; Kuramitsu, S.; Yokoyama, S.; Masui, R. Novel reaction mechanism of GTP cyclohydrolase I. High-resolution X-ray crystallography of Thermus thermophilus HB8 enzyme complexed with a transition state analogue, the 8-oxoguanine derivative (2005), J. Biochem., 138, 263-275.
[Kolinsky 2004] Kolinsky, M.A.; Gross, S.S. The mechanism of potent GTP cyclohydrolase I inhibition by 2,4-diamino-6-hydroxypyrimidine: requirement of the GTP cyclohydrolase I feedback regulatory protein (2004), J. Biol. Chem., 279, 40677-40682.
[Serova 2006] Serova, L.I.; Filipenko, M.; Schilt, N.; Veerasirikul, M.; Sabban, E.L. Estrogen-triggered activation of GTP cyclohydrolase 1 gene expression: Role of estrogen receptor subtypes and interaction with cyclic AMP (2006), Neuroscience, 140, 1253-1263.
[Nandi 2006] Nandi, M.; Leiper, J.; Arrigoni, F.; Hislop, A.; Vallance, P.; Haworth, S. Developmental regulation of GTP-CH1 in the porcine lung and its relationship to pulmonary vascular relaxation (2006), Pediatr. Res., 59, 767-772.
[Diaz de la Garza 2004] Diaz de la Garza, R.; Quinlivan, E.P.; Klaus, S.M.; Basset, G.J.; Gregory, J.F.; Hanson, A.D. Folate biofortification in tomatoes by engineering the pteridine branch of folate synthesis (2004), Proc. Natl. Acad. Sci. USA, 101, 13720-13725.
[Gibson 2004] Gibson, C.L.; La Rosa, S.; Ohta, K.; Boyle, P.H.; Leurquin, F.; Lemacon, A.; Suckling, C.J. The synthesis of 7-deazaguanines as potential inhibitors of guanosine triphosphate cyclohydrolase I (2004), Tetrahedron, 60, 943-959.
[Seujange 2008] Seujange, Y.; Eiam-Ong, S.; Tirawatnapong, T.; Eiam-Ong, S. Role of angiotensin II on dihydrofolate reductase, GTP-cyclohydrolase 1 and nitric oxide synthase expressions in renal ischemia-reperfusion (2008), Am. J. Nephrol., 28, 692-700.
[Grochowski 2007] Grochowski, L.L.; Xu, H.; Leung, K.; White, R.H. Characterization of an Fe(2+)-dependent archaeal-specific GTP cyclohydrolase, MptA, from Methanocaldococcus jannaschii (2007), Biochemistry, 46, 6658-6667.
[Eells 2006] Eells, J.B.; Misler, J.A.; Nikodem, V.M. Reduced tyrosine hydroxylase and GTP cyclohydrolase mRNA expression, tyrosine hydroxylase activity, and associated neurochemical alterations in Nurr1-null heterozygous mice (2006), Brain Res. Bull., 70, 186-195.
[Liao 2007] Liao, S.J.; Lin, L.; Zeng, J.S.; Huang, R.X.; Channon, K.M.; Chen, A.F. Endothelium-targeted transgenic GTP-cyclohydrolase I overexpression inhibits neointima formation in mouse carotid artery (2007), Clin. Exp. Pharmacol. Physiol., 34, 1260-1266.
[Funderburk 2006] Funderburk, C.D.; Bowling, K.M.; Xu, D.; Huang, Z.; ODonnell, J.M. A typical N-terminal extensions confer novel regulatory properties on GTP cyclohydrolase isoforms in Drosophila melanogaster (2006), J. Biol. Chem., 281, 33302-33312.
[Zhang 2007] Zhang, L.; Rao, F.; Zhang, K.; Khandrika, S.; Das, M.; Vaingankar, S.M.; Bao, X.; Rana, B.K.; Smith, D.W.; Wessel, J.; Salem, R.M.; Rodriguez-Flores, J.L.; Mahata, S.K.; Schork, N.J.; Ziegler, M.G.; OConnor, D.T. Discovery of common human genetic variants of GTP cyclohydrolase 1 (GCH1) governing nitric oxide, autonomic activity, and cardiovascular risk (2007), J. Clin. Invest., 117, 2658-2671.
[Lopez-Laso 2007] Lopez-Laso, E.; Camino, R.; Mateos, M.E.; Perez-Navero, J.L.; Ochoa, J.J.; Lao-Villadoniga, J.I.; Ormazabal, A.; Artuch, R. Dopa-responsive infantile hypokinetic rigid syndrome due to dominant guanosine triphosphate cyclohydrolase 1 deficiency (2007), J. Neurol. Sci., 256, 90-93.
[Wang 2008a] Wang, W.; Zolty, E.; Falk, S.; Summer, S.; Zhou, Z.; Gengaro, P.; Faubel, S.; Alp, N.; Channon, K.; Schrier, R. Endotoxemia-related acute kidney injury in transgenic mice with endothelial overexpression of GTP cyclohydrolase-1 (2008), Am. J. Physiol. Renal Physiol., 294, F571-F576.
[Chiou 2008] Chiou, Y.W.; Hwu, W.L.; Lee, Y.M. Hsp27 decreases inclusion body formation from mutated GTP-cyclohydrolase I protein (2008), Biochim. Biophys. Acta, 1782, 169-179.
[Du 2008] Du, Y.H.; Guan, Y.Y.; Alp, N.J.; Channon, K.M.; Chen, A.F. Endothelium-specific GTP cyclohydrolase I overexpression attenuates blood pressure progression in salt-sensitive low-renin hypertension (2008), Circulation, 117, 1045-1054.
[Wenzel 2008] Wenzel, P.; Schulz, E.; Oelze, M.; Mueller, J.; Schuhmacher, S.; Alhamdani, M.S.; Debrezion, J.; Hortmann, M.; Reifenberg, K.; Fleming, I.; Muenzel, T.; Daiber, A. AT1-receptor blockade by telmisartan upregulates GTP-cyclohydrolase I and protects eNOS in diabetic rats (2008), Free Radic. Biol. Med., 45, 619-626.
[Souza 2008] Souza, C.P.; Valadares, E.R.; Trindade, A.L.; Rocha, V.L.; Oliveira, L.R.; Godard, A.L. Mutation in intron 5 of GTP cyclohydrolase 1 gene causes dopa-responsive dystonia (Segawa syndrome) in a Brazilian family (2008), Genet. Mol. Res., 7, 687-694.
[Wang 2008b] Wang, S.; Xu, J.; Song, P.; Wu, Y.; Zhang, J.; Chul Choi, H.; Zou, M.H. Acute inhibition of guanosine triphosphate cyclohydrolase 1 uncouples endothelial nitric oxide synthase and elevates blood pressure (2008), Hypertension, 52, 484-490.
[Peterson 2009] Peterson, T.E.; dUscio, L.V.; Cao, S.; Wang, X.L.; Katusic, Z.S. Guanosine triphosphate cyclohydrolase I expression and enzymatic activity are present in caveolae of endothelial cells (2009), Hypertension, 53, 189-195.
[Phillips 2008] Phillips, G.; El Yacoubi, B.; Lyons, B.; Alvarez, S.; Iwata-Reuyl, D.; de Crecy-Lagard, V. Biosynthesis of 7-deazaguanosine-modified tRNA nucleosides: a new role for GTP cyclohydrolase I (2008), J. Bacteriol., 190, 7876-7884.
[Bowling 2008] Bowling, K.M.; Huang, Z.; Xu, D.; Ferdousy, F.; Funderburk, C.D.; Karnik, N.; Neckameyer, W.; O'Donnell, J.M. Direct binding of GTP cyclohydrolase and tyrosine hydroxylase: regulatory interactions between key enzymes in dopamine biosynthesis (2008), J. Biol. Chem., 283, 31449-31459.
[Tatham 2009] Tatham, A.L.; Crabtree, M.J.; Warrick, N.; Cai, S.; Alp, N.J.; Channon, K.M. GTP cyclohydrolase I expression, protein, and activity determine intracellular tetrahydrobiopterin levels, independent of GTP cyclohydrolase feedback regulatory protein expression (2009), J. Biol. Chem., 284, 13660-13668.
[Chavan 2009] Chavan, B.; Beazley, W.; Wood, J.M.; Rokos, H.; Ichinose, H.; Schallreuter, K.U. H2O2 increases de novo synthesis of (6R)-L-erythro-5,6,7,8-tetrahydrobiopterin via GTP cyclohydrolase I and its feedback regulatory protein in vitiligo (2009), J. Inherit. Metab. Dis., 32, 86-94.
[Chiarini 2009] Chiarini, A.; Armato, U.; Pacchiana, R.; Dal Pra, I. Proteomic analysis of GTP cyclohydrolase 1 multiprotein complexes in cultured normal adult human astrocytes under both basal and cytokine-activated conditions (2009), Proteomics, 9, 1850-1860.
[Nandi 2008] Nandi, M.; Kelly, P.; Vallance, P.; Leiper, J. Over-expression of GTP-cyclohydrolase 1 feedback regulatory protein attenuates LPS and cytokine-stimulated nitric oxide production (2008), Vasc. Med., 13, 29-36.
[Tie 2009] Tie, L.; Li, X.J.; Wang, X.; Channon, K.M.; Chen, A.F. Endothelium-specific GTP cyclohydrolase I overexpression accelerates refractory wound healing by suppressing oxidative stress in diabetes (2009), Am. J. Physiol. Endocrinol. Metab., 296, E1423-E1429.
[Kumar 2009] Kumar, S.; Sun, X.; Sharma, S.; Aggarwal, S.; Ravi, K.; Fineman, J.R.; Black, S.M. GTP cyclohydrolase I expression is regulated by nitric oxide: role of cyclic AMP (2009), Am. J. Physiol. Lung Cell Mol. Physiol., 297, L309-L317.
[Du 2009a] Du, J.; Wei, N.; Xu, H.; Ge, Y.; Vasquez-Vivar, J.; Guan, T.; Oldham, K.T.; Pritchard, K.A.; Shi, Y. Identification and functional characterization of phosphorylation sites on GTP cyclohydrolase I (2009), Arterioscler. Thromb. Vasc. Biol., 29, 2161-2168.
[Du 2009b] Du, J.; Xu, H.; Wei, N.; Wakim, B.; Halligan, B.; Pritchard, K.A.; Shi, Y. Identification of proteins interacting with GTP cyclohydrolase I (2009), Biochem. Biophys. Res. Commun., 385, 143-147.
[Hu 2011] Hu, F.Y.; Xu, Y.M.; Yu, L.H.; Ma, M.Y.; He, X.H.; Zhou, D. A novel missense mutation in GTP cyclohydrolase I (GCH1) gene causes dopa-responsive dystonia in Chinese Han population (2011), Eur. J. Neurol., 18, 362-364.
[Sankaran 2009] Sankaran, B.; Bonnett, S.A.; Shah, K.; Gabriel, S.; Reddy, R.; Schimmel, P.; Rodionov, D.A.; de Crecy-Lagard, V.; Helmann, J.D.; Iwata-Reuyl, D.; Swairjo, M.A. Zinc-independent folate biosynthesis: genetic, biochemical, and structural investigations reveal new metal dependence for GTP cyclohydrolase IB (2009), J. Bacteriol., 191, 6936-6949.
[Ionova 2010] Ionova, I.A.; Vasquez-Vivar, J.; Cooley, B.C.; Khanna, A.K.; Whitsett, J.; Herrnreiter, A.; Migrino, R.Q.; Ge, Z.D.; Regner, K.R.; Channon, K.M.; Alp, N.J.; Pieper, G.M. Cardiac myocyte-specific overexpression of human GTP cyclohydrolase I protects against acute cardiac allograft rejection (2010), Am. J. Physiol. Heart Circ. Physiol., 299, H88-H96.
[Sun 2011] Sun, X.; Fratz, S.; Sharma, S.; Hou, Y.; Rafikov, R.; Kumar, S.; Rehmani, I.; Tian, J.; Smith, A.; Schreiber, C.; Reiser, J.; Naumann, S.; Haag, S.; Hess, J.; Catravas, J.D.; Patterson, C.; Fineman, J.R.; Black, S.M. C-terminus of heat shock protein 70-interacting protein-dependent GTP cyclohydrolase I degradation in lambs with increased pulmonary blood flow (2011), Am. J. Respir. Cell Mol. Biol., 45, 163-171.
[Li 2010] Li, L.; Rezvan, A.; Salerno, J.; Husain, A.; Kwon, K.; Jo, H.; Harrison, D.; Chen, W. GTP cyclohydrolase I phosphorylation and interaction with GTP cyclohydrolase feedback regulatory protein provide novel regulation of endothelial tetrahydrobiopterin and nitric oxide (2010), Circ. Res., 106, 328-336.
[Higgins 2011] Higgins, C.E.; Gross, S.S. The N-terminal peptide of mammalian GTP cyclohydrolase I is an autoinhibitory control element and contributes to binding the allosteric regulatory protein GFRP (2011), J. Biol. Chem., 286, 11919-11928.
[Ferdousy 2011] Ferdousy, F.; Bodeen, W.; Summers, K.; Doherty, O.; Wright, O.; Elsisi, N.; Hilliard, G.; O'Donnell, J.M.; Reiter, L.T. Drosophila Ube3a regulates monoamine synthesis by increasing GTP cyclohydrolase I activity via a non-ubiquitin ligase mechanism (2011), Neurobiol. Dis., 41, 669-677.
[Du 2012] Du, J.; Teng, R.J.; Lawrence, M.; Guan, T.; Xu, H.; Ge, Y.; Shi, Y. The protein partners of GTP cyclohydrolase I in rat organs (2012), PLoS ONE, 7, e33991.
[Kuempornsin 2014] Kuempornsin, K.; Kotanan, N.; Chobson, P.; Kochakarn, T.; Jirawatcharadech, P.; Jaru-ampornpan, P.; Yuthavong, Y.; Chookajorn, T. Biochemical and functional characterization of Plasmodium falciparum GTP cyclohydrolase I (2014), Malar. J., 13, 150.
[Wolkow 2014] Wolkow, P.P.; Kosiniak-Kamysz, W.; Osmenda, G.; Wilk, G.; Bujak-Gizycka, B.; Ignacak, A.; Kanitkar, M.; Walus-Miarka, M.; Harrison, D.G.; Korbut, R.; Malecki, M.T.; Guzik, T.J. GTP cyclohydrolase I gene polymorphisms are associated with endothelial dysfunction and oxidative stress in patients with type 2 diabetes mellitus (2014), PLoS ONE, 9, e108587.
[Schuessler 2019] Schuessler, S.; Haase, I.; Perbandt, M.; Illarionov, B.; Siemens, A.; Richter, K.; Bacher, A.; Fischer, M.; Graewert, T. Structure of GTP cyclohydrolase I from Listeria monocytogenes, a potential anti-infective drug target (2019), Acta Crystallogr. Sect. F, 75, 586-592 .
[Paranagama 2017] Paranagama, N.; Bonnett, S.A.; Alvarez, J.; Luthra, A.; Stec, B.; Gustafson, A.; Iwata-Reuyl, D.; Swairjo, M.A. Mechanism and catalytic strategy of the prokaryotic-specific GTP cyclohydrolase-IB (2017), Biochem. J., 474, 1017-1039 .
[Wu 2016] Wu, H.E.; Baumgardt, S.L.; Fang, J.; Paterson, M.; Liu, Y.; Du, J.; Shi, Y.; Qiao, S.; Bosnjak, Z.J.; Warltier, D.C.; Kersten, J.R.; Ge, Z.D. Cardiomyocyte GTP cyclohydrolase 1 protects the heart against diabetic cardiomyopathy (2016), Sci. Rep., 6, 27925 .
[Liu 2017] Liu, Y.; Baumgardt, S.L.; Fang, J.; Shi, Y.; Qiao, S.; Bosnjak, Z.J.; Vasquez-Vivar, J.; Xia, Z.; Warltier, D.C.; Kersten, J.R.; Ge, Z.D. Transgenic overexpression of GTP cyclohydrolase 1 in cardiomyocytes ameliorates post-infarction cardiac remodeling (2017), Sci. Rep., 7, 3093 .